Pathway figure: Antitumour immunity gets a boost
Paper: Antitumour immunity gets a boost. JEDD D. WOLCHOK, et al. Nature. 2014 Nov 27;515(7528):496-498. PMC6592276, F1
Text mining of the figure suggests these Homo sapiens genes: CD274, PDCD1, RPL17, SNCA, SPATA2, HLA-C

Caption: a, Tumour cells express both cancer-driving mutations and ‘passenger’ mutations that cause the expression of neoantigens — ‘new’ molecular structures that, when presented by MHC proteins on the cell surface, are recognized by T cells of the immune system as being foreign, leading to an immune response against the tumour. However, interactions between the receptor PD-1 and its ligand PD-L1, which are expressed on tumour cells, T cells and other immune cells such as macrophages, activate signalling pathways that inhibit T-cell activity and thus inhibit the antitumour immune response. b, Antibodies that block the PD-1 pathway by binding to PD-1 or PD-L1 can reactivate T-cell activity and proliferation, leading to enhanced antitumour immunity.
